Herpes simplex virus 1 infection - Homo sapiens (human)
KEGG pathway hsa05168
Organism: Homo sapiens (human) (Eukaryotes > Animals > Mammals > Primates)
Class: Human Diseases > Infectious disease: viral

Herpes simplex virus 1(HSV-1) is a common human pathogen, which initially infects orofacial mucosal surfaces. The virus replicates in epithelial cells at these sites, causing clinically overt disease characterized by vesicular lesions. HSV-1 then penetrates to the nervous system and establishes latency in sensory neurons. Throughout the lifetime of the host, HSV-1 may reactivate from its latent state and reinitiate a lytic infection cycle. HSV-1 has developed various mechanisms to escape its host innate immune responses and increased its capacity to replicate and to persist. ICP34.5, ICP0, ICP27, Us11 and Vhs (UL41) are the proteins involved in viral interference.

Interactions and regulation:
LTA activates TNFRSF14.
TNFRSF14 activates TRAF2/TRAF5.
TRAF2/TRAF5 acts indirectly on CHUK/IKBKB/IKBKG (phosphorylation).
CHUK/IKBKB/IKBKG phosphorylates NFKBIA.
TNFSF14 activates TNFRSF14.
PILRB/PILRA binds PTPN11.
The complex of ITGA5 + ITGB3 activates SRC.
SRC activates SYK.
SYK activates CARD9.
CARD9 activates IRF3.
IRF3 induces expression of IFNB1.
TLR2 activates MYD88.
MYD88 activates the complex of IRAK4 + IRAK1 + TRAF6.
The complex of IRAK4 + IRAK1 + TRAF6 activates CHUK and the complex of TAB1/TAB2 + MAP3K7.
The complex of TAB1/TAB2 + MAP3K7 activates CHUK/IKBKB/IKBKG.
CHUK activates IRF7.
IRF7 induces expression of IFNA1 group (IFNA1, IFNA2, IFNA4, IFNA5, IFNA6, IFNA7, IFNA8, IFNA10, IFNA13, IFNA14, IFNA16, IFNA17, IFNA21) and IFNB1.
NFKB1/RELA induces expression of BIRC2/BIRC3, NFKB1, RELA and CCL2.
C3 binds C5 and CFP.
TLR9 activates MYD88.
TLR3 activates TICAM1.
TICAM1 activates the complex of IRAK4 + IRAK1 + TRAF6.
NFKB1/RELA induces expression of IL1B, CCL5, IL6, TNF and IL12A/IL12B.
RIGI activates MAVS.
MAVS activates the complex of IRAK4 + IRAK1 + TRAF6 and TRAF3.
TRAF3 activates the complex of IKBKE + TBK1.
The complex of IKBKE + TBK1 activates IRF3/IRF7 by phosphorylation.
IRF3/IRF7 induces expression of IFNA1 group and IFNB1.
IFIH1 activates MAVS.
CGAS activates Cyclic GMP-AMP.
Cyclic GMP-AMP activates STING1.
STING1 binds TBK1.
TBK1 activates IRF3/IRF7.
EIF2AK2 phosphorylates EIF2S1.
OAS1/OAS2/OAS3 activates 2-5A.
2-5A activates RNASEL.
PPP1CA/PPP1CB/PPP1CC inhibits EIF2S1 by dephosphorylation.
IFNA2 group (IFNA1, IFNA2, IFNA4, IFNA5, IFNA6, IFNA7, IFNA8, IFNA10, IFNA13, IFNA14, IFNA16, IFNA17, IFNA21, IFNB1) activates IFNAR1/IFNAR2.
IFNAR1/IFNAR2 binds JAK1/TYK2.
JAK1/TYK2 activates STAT1/STAT2 by phosphorylation.
STAT1/STAT2 induces expression of ZC3HAV1, BST2, EIF2AK2 and OAS1/OAS2/OAS3.
IFNG activates IFNGR1/IFNGR2.
IFNGR1/IFNGR2 binds JAK1/JAK2.
JAK1/JAK2 activates STAT1 by phosphorylation.
STAT1 induces expression of ZC3HAV1, BST2, EIF2AK2 and OAS1/OAS2/OAS3.
SOCS3 inhibits JAK1/TYK2.
IRF9 binds STAT1/STAT2.
The complex of TAP1/TAP2 + TAPBPL/TAPBP binds the complex of PDIA3 + CALR.
The complex of PDIA3 + CALR binds HLA-A group (HLA-A, HLA-B, HLA-C, HLA-E, HLA-F, HLA-G).
HLA-A group binds B2M.
CD74 binds HLA-DMA group (HLA-DMA, HLA-DMB, HLA-DOA, HLA-DOB, HLA-DPA1, HLA-DPB1, HLA-DQA1, HLA-DQA2, HLA-DQB1, HLA-DQB2, HLA-DRA, HLA-DRB1, HLA-DRB3, HLA-DRB4, HLA-DRB5).
SRPK1 activates SRSF8 group (SRSF8, SRSF1, SRSF2, SRSF3, SRSF4, SRSF5, SRSF6, SRSF7, SRSF9) by phosphorylation.
SRSF8 group has lost its interaction with NXF1 group (NXF1, NXF3, NXF2, NXF2B).
PIK3CA group (PIK3CA, PIK3CB, PIK3CD, PIK3R1, PIK3R2, PIK3R3, P3R3URF-PIK3R3) activates Phosphatidylinositol-3,4,5-trisphosphate.
Phosphatidylinositol-3,4,5-trisphosphate activates AKT3/AKT1/AKT2.
AKT3/AKT1/AKT2 inhibits the complex of TSC1 + TSC2.
The complex of TSC1 + TSC2 inhibits RHEB.
RHEB activates MTOR.
MTOR inhibits EIF4EBP1.
FASLG activates FAS.
FAS activates FADD.
FADD activates CASP8.
CASP8 activates CASP3 and BID.
BID activates BAX and BAK1.
BAX activates CYCS.
CYCS activates CASP9.
CASP9 activates CASP3.
BAK1 activates CYCS.
TNF activates TNFRSF1A.
TNFRSF1A indirectly activates TRADD.
TRADD activates FADD.
BAD inhibits BCL2 and BCL2L1.
BCL2 inhibits BAK1.
APAF1 activates CASP9.

Genes:
AKT3 (10000): AKT serine/threonine kinase 3 [K04456; EC 2.7.11.1]
ALYREF (10189): Aly/REF export factor [K12881]
IRF9 (10379): interferon regulatory factor 9 [K04693]
TAB1 (10454): TGF-beta activated kinase 1 (MAP3K7) binding protein 1 [K04403]
NXF1 (10482): nuclear RNA export factor 1 [K14284]
SRSF8 (10929): serine and arginine rich splicing factor 8 [K12891]
P3R3URF-PIK3R3 (110117499): P3R3URF-PIK3R3 readthrough [K02649]
CHUK (1147): component of inhibitor of nuclear factor kappa B kinase complex [K04467; EC 2.7.11.10]
CGAS (115004): cyclic GMP-AMP synthase [K17834; EC 2.7.7.86]
TICAM1 (148022): TIR domain containing adaptor molecule 1 [K05842]
DAXX (1616): death domain associated protein [K02308]
EIF2S1 (1965): eukaryotic translation initiation factor 2 subunit alpha [K03237]
EIF2B1 (1967): eukaryotic translation initiation factor 2B subunit alpha [K03239]
EIF4EBP1 (1978): eukaryotic translation initiation factor 4E binding protein 1 [K07205]
AKT1 (207): AKT serine/threonine kinase 1 [K04456; EC 2.7.11.1]
AKT2 (208): AKT serine/threonine kinase 2 [K04456; EC 2.7.11.1]
TAB2 (23118): TGF-beta activated kinase 1 (MAP3K7) binding protein 2 [K04404]
RIGI (23586): RNA sensor RIG-I [K12646; EC 5.6.2.6]
MTOR (2475): mechanistic target of rapamycin kinase [K07203; EC 2.7.11.1]
POU2F3 (25833): POU class 2 homeobox 3 [K09364]
TBK1 (29110): TANK binding kinase 1 [K05410; EC 2.7.11.10]
PDIA3 (2923): protein disulfide isomerase family A member 3 [K08056; EC 5.3.4.1]
HCFC2 (29915): host cell factor C2 [K27390]
PILRB (29990): paired immunoglobin like type 2 receptor beta [K15411]
PILRA (29992): paired immunoglobin like type 2 receptor alpha [K15411]
HCFC1 (3054): host cell factor C1 [K14966]
HLA-A (3105): major histocompatibility complex, class I, A [K06751]
HLA-B (3106): major histocompatibility complex, class I, B [K06751]
HLA-C (3107): major histocompatibility complex, class I, C [K06751]
HLA-DMA (3108): major histocompatibility complex, class II, DM alpha [K06752]
HLA-DMB (3109): major histocompatibility complex, class II, DM beta [K06752]
HLA-DOA (3111): major histocompatibility complex, class II, DO alpha [K06752]
HLA-DOB (3112): major histocompatibility complex, class II, DO beta [K06752]
HLA-DPA1 (3113): major histocompatibility complex, class II, DP alpha 1 [K06752]
HLA-DPB1 (3115): major histocompatibility complex, class II, DP beta 1 [K06752]
HLA-DQA1 (3117): major histocompatibility complex, class II, DQ alpha 1 [K06752]
HLA-DQA2 (3118): major histocompatibility complex, class II, DQ alpha 2 [K06752]
HLA-DQB1 (3119): major histocompatibility complex, class II, DQ beta 1 [K06752]
HLA-DQB2 (3120): major histocompatibility complex, class II, DQ beta 2 [K06752]
HLA-DRA (3122): major histocompatibility complex, class II, DR alpha [K06752]
HLA-DRB1 (3123): major histocompatibility complex, class II, DR beta 1 [K06752]
HLA-DRB3 (3125): major histocompatibility complex, class II, DR beta 3 [K06752]
HLA-DRB4 (3126): major histocompatibility complex, class II, DR beta 4 [K06752]
HLA-DRB5 (3127): major histocompatibility complex, class II, DR beta 5 [K06752]
HLA-E (3133): major histocompatibility complex, class I, E [K06751]
HLA-F (3134): major histocompatibility complex, class I, F [K06751]
HLA-G (3135): major histocompatibility complex, class I, G [K06751]
APAF1 (317): apoptotic peptidase activating factor 1 [K02084]
BIRC2 (329): baculoviral IAP repeat containing 2 [K16060]
BIRC3 (330): baculoviral IAP repeat containing 3 [K16060]
STING1 (340061): stimulator of interferon response cGAMP interactor 1 [K12654]
IFNA1 (3439): interferon alpha 1 [K05414]
IFNA2 (3440): interferon alpha 2 [K05414]
IFNA4 (3441): interferon alpha 4 [K05414]
IFNA5 (3442): interferon alpha 5 [K05414]
IFNA6 (3443): interferon alpha 6 [K05414]
IFNA7 (3444): interferon alpha 7 [K05414]
IFNA8 (3445): interferon alpha 8 [K05414]
IFNA10 (3446): interferon alpha 10 [K05414]
IFNA13 (3447): interferon alpha 13 [K05414]
IFNA14 (3448): interferon alpha 14 [K05414]
IFNA16 (3449): interferon alpha 16 [K05414]
IFNA17 (3451): interferon alpha 17 [K05414]
IFNA21 (3452): interferon alpha 21 [K05414]
IFNAR1 (3454): interferon alpha and beta receptor subunit 1 [K05130]
IFNAR2 (3455): interferon alpha and beta receptor subunit 2 [K05131]
IFNB1 (3456): interferon beta 1 [K05415]
IFNG (3458): interferon gamma [K04687]
IFNGR1 (3459): interferon gamma receptor 1 [K05132]
IFNGR2 (3460): interferon gamma receptor 2 [K05133]
FAS (355): Fas cell surface death receptor [K04390]
IKBKB (3551): inhibitor of nuclear factor kappa B kinase subunit beta [K07209; EC 2.7.11.10]
IL1B (3553): interleukin 1 beta [K04519]
FASLG (356): Fas ligand [K04389]
IL6 (3569): interleukin 6 [K05405]
IL12A (3592): interleukin 12A [K05406]
IL12B (3593): interleukin 12B [K05425]
IRAK1 (3654): interleukin 1 receptor associated kinase 1 [K04730; EC 2.7.11.1]
IRF3 (3661): interferon regulatory factor 3 [K05411]
IRF7 (3665): interferon regulatory factor 7 [K09447]
ITGA5 (3678): integrin subunit alpha 5 [K06484]
ITGB3 (3690): integrin subunit beta 3 [K06493]
JAK1 (3716): Janus kinase 1 [K11217; EC 2.7.10.2]
JAK2 (3717): Janus kinase 2 [K04447; EC 2.7.10.2]
LTA (4049): lymphotoxin alpha [K05468]
MYD88 (4615): MYD88 innate immune signal transduction adaptor [K04729]
NFKB1 (4790): nuclear factor kappa B subunit 1 [K02580]
NFKBIA (4792): NFKB inhibitor alpha [K04734]
OAS1 (4938): 2'-5'-oligoadenylate synthetase 1 [K14216; EC 2.7.7.84]
OAS2 (4939): 2'-5'-oligoadenylate synthetase 2 [K14216; EC 2.7.7.84]
OAS3 (4940): 2'-5'-oligoadenylate synthetase 3 [K14216; EC 2.7.7.84]
IRAK4 (51135): interleukin 1 receptor associated kinase 4 [K04733; EC 2.7.11.1]
CFP (5199): complement factor properdin [K15412]
PIK3CA (5290): phosphatidylinositol-4,5-bisphosphate 3-kinase catalytic subunit alpha [K00922; EC 2.7.1.153]
PIK3CB (5291): phosphatidylinositol-4,5-bisphosphate 3-kinase catalytic subunit beta [K00922; EC 2.7.1.153]
PIK3CD (5293): phosphatidylinositol-4,5-bisphosphate 3-kinase catalytic subunit delta [K00922; EC 2.7.1.153]
PIK3R1 (5295): phosphoinositide-3-kinase regulatory subunit 1 [K02649]
PIK3R2 (5296): phosphoinositide-3-kinase regulatory subunit 2 [K02649]
PML (5371): PML nuclear body scaffold [K10054; EC 2.3.2.-]
TLR9 (54106): toll like receptor 9 [K10161]
CYCS (54205): cytochrome c, somatic [K08738]
POU2F1 (5451): POU class 2 homeobox 1 [K09364]
POU2F2 (5452): POU class 2 homeobox 2 [K09364]
PPP1CA (5499): protein phosphatase 1 catalytic subunit alpha [K06269; EC 3.1.3.16]
PPP1CB (5500): protein phosphatase 1 catalytic subunit beta [K06269; EC 3.1.3.16]
PPP1CC (5501): protein phosphatase 1 catalytic subunit gamma [K06269; EC 3.1.3.16]
TAPBPL (55080): TAP binding protein like [K28445]
NXF3 (56000): nuclear RNA export factor 3 [K14284]
NXF2 (56001): nuclear RNA export factor 2 [K14284]
EIF2AK2 (5610): eukaryotic translation initiation factor 2 alpha kinase 2 [K16195; EC 2.7.11.1]
B2M (567): beta-2-microglobulin [K08055]
ZC3HAV1 (56829): zinc finger CCCH-type containing, antiviral 1 [K28004]
BAD (572): BCL2 associated agonist of cell death [K02158]
MAVS (57506): mitochondrial antiviral signaling protein [K12648]
BAK1 (578): BCL2 antagonist/killer 1 [K14021]
PTPN11 (5781): protein tyrosine phosphatase non-receptor type 11 [K07293; EC 3.1.3.48]
BAX (581): BCL2 associated X, apoptosis regulator [K02159]
NECTIN1 (5818): nectin cell adhesion molecule 1 [K06081]
NECTIN2 (5819): nectin cell adhesion molecule 2 [K06531]
BCL2 (596): BCL2 apoptosis regulator [K02161]
RELA (5970): RELA proto-oncogene, NF-kB subunit [K04735]
BCL2L1 (598): BCL2 like 1 [K04570]
RHEB (6009): Ras homolog, mTORC1 binding [K07208]
RNASEL (6041): ribonuclease L [K01165]
CCL2 (6347): C-C motif chemokine ligand 2 [K14624]
CCL5 (6352): C-C motif chemokine ligand 5 [K12499]
BID (637): BH3 interacting domain death agonist [K04726]
IFIH1 (64135): interferon induced with helicase C domain 1 [K12647; EC 5.6.2.6]
CARD9 (64170): caspase recruitment domain family member 9 [K12794]
SRSF1 (6426): serine and arginine rich splicing factor 1 [K12890]
SRSF2 (6427): serine and arginine rich splicing factor 2 [K12891]
SRSF3 (6428): serine and arginine rich splicing factor 3 [K12892]
SRSF4 (6429): serine and arginine rich splicing factor 4 [K12893]
SRSF5 (6430): serine and arginine rich splicing factor 5 [K12893]
SRSF6 (6431): serine and arginine rich splicing factor 6 [K12893]
SRSF7 (6432): serine and arginine rich splicing factor 7 [K12896]
SP100 (6672): SP100 nuclear antigen [K15413]
SRC (6714): SRC proto-oncogene, non-receptor tyrosine kinase [K05704; EC 2.7.10.2]
SRPK1 (6732): SRSF protein kinase 1 [K15409; EC 2.7.11.1]
STAT1 (6772): signal transducer and activator of transcription 1 [K11220]
STAT2 (6773): signal transducer and activator of transcription 2 [K11221]
BST2 (684): bone marrow stromal cell antigen 2 [K06731]
SYK (6850): spleen associated tyrosine kinase [K05855; EC 2.7.10.2]
MAP3K7 (6885): mitogen-activated protein kinase kinase kinase 7 [K04427; EC 2.7.11.25]
TAP1 (6890): transporter 1, ATP binding cassette subfamily B member [K05653; EC 7.4.2.14]
TAP2 (6891): transporter 2, ATP binding cassette subfamily B member [K05654; EC 7.4.2.14]
TAPBP (6892): TAP binding protein [K08058]
TLR2 (7097): toll like receptor 2 [K10159]
TLR3 (7098): toll like receptor 3 [K05401]
TNF (7124): tumor necrosis factor [K03156]
TNFRSF1A (7132): TNF receptor superfamily member 1A [K03158]
TP53 (7157): tumor protein p53 [K04451]
C3 (718): complement C3 [K03990]
TRAF2 (7186): TNF receptor associated factor 2 [K03173; EC 2.3.2.27]
TRAF3 (7187): TNF receptor associated factor 3 [K03174]
TRAF5 (7188): TNF receptor associated factor 5 [K09849]
TRAF6 (7189): TNF receptor associated factor 6 [K03175; EC 2.3.2.27]
TSC1 (7248): TSC complex subunit 1 [K07206]
TSC2 (7249): TSC complex subunit 2 [K07207]
C5 (727): complement C5 [K03994]
NXF2B (728343): nuclear RNA export factor 2B [K14284]
TYK2 (7297): tyrosine kinase 2 [K11219; EC 2.7.10.2]
CALR (811): calreticulin [K08057]
CASP3 (836): caspase 3 [K02187; EC 3.4.22.56]
CASP8 (841): caspase 8 [K04398; EC 3.4.22.61]
CASP9 (842): caspase 9 [K04399; EC 3.4.22.62]
PIK3R3 (8503): phosphoinositide-3-kinase regulatory subunit 3 [K02649]
IKBKG (8517): inhibitor of nuclear factor kappa B kinase regulatory subunit gamma [K07210]
SRSF9 (8683): serine and arginine rich splicing factor 9 [K12890, K21123]
TRADD (8717): TNFRSF1A associated via death domain [K03171]
TNFSF14 (8740): TNF superfamily member 14 [K05477]
TNFRSF14 (8764): TNF receptor superfamily member 14 [K05152]
FADD (8772): Fas associated via death domain [K02373]
EIF2B4 (8890): eukaryotic translation initiation factor 2B subunit delta [K03680]
EIF2B3 (8891): eukaryotic translation initiation factor 2B subunit gamma [K03241]
EIF2B2 (8892): eukaryotic translation initiation factor 2B subunit beta [K03754]
EIF2B5 (8893): eukaryotic translation initiation factor 2B subunit epsilon [K03240]
SOCS3 (9021): suppressor of cytokine signaling 3 [K04696]
IKBKE (9641): inhibitor of nuclear factor kappa B kinase subunit epsilon [K07211; EC 2.7.11.10]
CD74 (972): CD74 molecule [K06505]

Compounds on the reference map, across all species:
Phosphatidylinositol-3,4,5-trisphosphate; Cyclic GMP-AMP; 2-5A

Network elements:
HSV gD to HVEM-NFKB signaling pathway (N00560): GD -> TNFRSF14 -> TRAF2/5 -> IKK -> NFKBIA -> NFKB => (BIRC2,BIRC3,NFKB1,RELA,CCL2)
HSV ICP0 to TLR2/4-NFKB signaling pathway (N00561): ICP0 -| MYD88
HSV US3 to TLR2/4-NFKB signaling pathway (N00562): US3 -| (TRAF6+TAK1+TAB2)
HSV US3 to TLR3-NFKB signaling pathway (N00564): US3 -| TLR3
HSV US11 to RIG-I-like receptor signaling pathway (N00565): US11 -| (RIGI,MDA5)
HSV UL36USP to RIG-I-like receptor signaling pathway (N00566): UL36USP -| TRAF3
HSV ICP34.5 to TBK1 signaling pathway (N00567): ICP34.5 -| (TBK1+IKBKE)
HSV US3 to IRF3 signaling pathway (N00568): US3 -| IRF3
HSV UL41 to cGAS-STING signaling pathway (N00569): UL41 -| CGAS
HSV ICP0 to cGAS-STING signaling pathway (N00570): ICP0 -| STING1
HSV ICP34.5 to PKR-eIF2alpha signaling pathway (N00572): ICP34.5 == PPP1C -| EIF2S1
HSV US11 to PKR-eIF2alpha signaling pathway (N00573): US11 -| EIF2AK2
HSV US11 to oligoadenylate synthetase (OAS)/RNase L pathway (N00574): US11 -| OAS
HSV ICP27 to IFN signaling pathway (N00575): ICP27 -| (STAT1+STAT2+IRF9)
HSV UL41/UL13 to IFN signaling pathway (N00576): (UL41,UL13) -> SOCS3 -| JAK1
HSV UL41 to IFN signaling pathway (N00577): UL41 -| JAK1
HSV UL41 to IFN signaling pathway (N00578): UL41 -| (STAT1+STAT2+IRF9)
HSV ICP6 to extrinsic apoptotic pathway (N00579): ICP6 -| CASP8
HSV ICP0 to crosstalk between extrinsic and intrinsic apoptotic pathways (N00580): ICP0 -> CASP3
HSV ICP47 to antigen processing and presentation by MHC class I molecules (N00581): ICP47 -| TAP1/2
HSV VP11/12 to PI3K signaling pathway (N00583): VP11/12 -> PI3K
HSV US3 to MTOR signaling pathway (N00584): US3 -| (TSC1+TSC2)
HSV US3 to intrinsic apoptotic pathway (N00585): US3 -| BAD
HSV ICP27 to Nuclear export of mRNA (N00587): ICP27 -| SRPK1 -> SRSF1 == NXF1
HSV VP16 to Oct-1-mediated transcription (N00588): (VP16+HCF+POU2F1) => (ICP0,ICP4,ICP22,ICP27,ICP47)
HSV gC to alternative pathway of complement cascade (N00589): GC -| C3b
HSV gB to antigen processing and presentation by MHC class II molecules (N00591): GB -| CD74
HSV ICP0 to p53-mediated transcription (N00592): ICP0 -| TP53

Diseases:
Herpes simplex virus infection; HSV infection (H00365)

Related pathways:
Spliceosome; Proteasome; p53 signaling pathway; PI3K-Akt signaling pathway; Apoptosis; Complement and coagulation cascades; Antigen processing and presentation; Toll-like receptor signaling pathway; RIG-I-like receptor signaling pathway; JAK-STAT signaling pathway

References:
Granger SW and Rickert S. LIGHT-HVEM signaling and the regulation of T cell-mediated immunity. Cytokine Growth Factor Rev 14:289-96 (2003) doi:10.1016/S1359-6101(03)00031-5
Steinberg MW et al. Regulating the mucosal immune system: the contrasting roles of LIGHT, HVEM, and their various partners. Semin Immunopathol 31:207-21 (2009) doi:10.1007/s00281-009-0157-4
MacLeod IJ and Minson T. Binding of herpes simplex virus type-1 virions leads to the induction of intracellular signalling in the absence of virus entry. PLoS One 5:e9560 (2010) doi:10.1371/journal.pone.0009560
Gianni T et al. alphavbeta3-integrin is a major sensor and activator of innate immunity to herpes simplex virus-1. Proc Natl Acad Sci U S A 109:19792-7 (2012) doi:10.1073/pnas.1212597109
Gianni T and Campadelli-Fiume G. The epithelial alphavbeta3-integrin boosts the MYD88-dependent TLR2 signaling in response to viral and bacterial components. PLoS Pathog 10:e1004477 (2014) doi:10.1371/journal.ppat.1004477
Spear PG. Herpes simplex virus: receptors and ligands for cell entry. Cell Microbiol 6:401-10 (2004) doi:10.1111/j.1462-5822.2004.00389.x
Boutell C and Everett RD. The herpes simplex virus type 1 (HSV-1) regulatory protein ICP0 interacts with and Ubiquitinates p53. J Biol Chem 278:36596-602 (2003) doi:10.1074/jbc.M300776200
Ma Y and He B. Recognition of herpes simplex viruses: toll-like receptors and beyond. J Mol Biol 426:1133-47 (2014) doi:10.1016/j.jmb.2013.11.012
Su C et al. Evasion of host antiviral innate immunity by HSV-1, an update. Virol J 13:38 (2016) doi:10.1186/s12985-016-0495-5
Melchjorsen J et al. Activation and evasion of innate antiviral immunity by herpes simplex virus. Viruses 1:737-59 (2009) doi:10.3390/v1030737
Morrison LA. The Toll of herpes simplex virus infection. Trends Microbiol 12:353-6 (2004) doi:10.1016/j.tim.2004.06.001
Zheng C. Evasion of Cytosolic DNA-Stimulated Innate Immune Responses by Herpes Simplex Virus 1. J Virol 92:e00099-17 (2018) doi:10.1128/JVI.00099-17
Grandi P et al. Design and application of oncolytic HSV vectors for glioblastoma therapy. Expert Rev Neurother 9:505-17 (2009) doi:10.1586/ern.09.9
Lussignol M et al. The herpes simplex virus 1 Us11 protein inhibits autophagy through its interaction with the protein kinase PKR. J Virol 87:859-71 (2013) doi:10.1128/JVI.01158-12
Sanchez R and Mohr I. Inhibition of cellular 2'-5' oligoadenylate synthetase by the herpes simplex virus type 1 Us11 protein. J Virol 81:3455-64 (2007) doi:10.1128/JVI.02520-06
Wysocka J and Herr W. The herpes simplex virus VP16-induced complex: the makings of a regulatory switch. Trends Biochem Sci 28:294-304 (2003) doi:10.1016/S0968-0004(03)00088-4
Fleming SB. Viral Inhibition of the IFN-Induced JAK/STAT Signalling Pathway: Development of Live Attenuated Vaccines by Mutation of Viral-Encoded IFN-Antagonists. Vaccines (Basel) 4:23 (2016) doi:10.3390/vaccines4030023
Yokota S et al. Induction of suppressor of cytokine signaling-3 by herpes simplex virus type 1 contributes to inhibition of the interferon signaling pathway. J Virol 78:6282-6 (2004) doi:10.1128/JVI.78.12.6282-6286.2004
Gu H et al. Interaction of herpes simplex virus ICP0 with ND10 bodies: a sequential process of adhesion, fusion, and retention. J Virol 87:10244-54 (2013) doi:10.1128/JVI.01487-13
Tavalai N and Stamminger T. Interplay between Herpesvirus Infection and Host Defense by PML Nuclear Bodies. Viruses 1:1240-64 (2009) doi:10.3390/v1031240
Horst D et al. Viral evasion of T cell immunity: ancient mechanisms offering new applications. Curr Opin Immunol 23:96-103 (2011) doi:10.1016/j.coi.2010.11.005
Neumann J et al. Herpes simplex virus type 1 targets the MHC class II processing pathway for immune evasion. J Immunol 171:3075-83 (2003) doi:10.4049/jimmunol.171.6.3075
Liu X and Cohen JI. The role of PI3K/Akt in human herpesvirus infection: From the bench to the bedside. Virology 479-480:568-77 (2015) doi:10.1016/j.virol.2015.02.040
Vink EI et al. Subversion of Host Responses to Energy Insufficiency by Us3 Supports Herpes Simplex Virus 1 Replication during Stress. J Virol 91:e00295-17 (2017) doi:10.1128/JVI.00295-17
Sandri-Goldin RM. The many roles of the regulatory protein ICP27 during herpes simplex virus infection. Front Biosci 13:5241-56 (2008) doi:10.2741/3078
Sandri-Goldin RM. Viral regulation of mRNA export. J Virol 78:4389-96 (2004) doi:10.1128/JVI.78.9.4389-4396.2004
Yu X and He S. The interplay between human herpes simplex virus infection and the apoptosis and necroptosis cell death pathways. Virol J 13:77 (2016) doi:10.1186/s12985-016-0528-0
